EC 1.1.1.350: ureidoglycolate dehydrogenase (NAD(+))

Class: Oxidoreductases (EC 1.-.-.-) > Acting on the CH-OH group of donors (EC 1.1.-.-) > With NAD(+) or NADP(+) as acceptor (EC 1.1.1.-)
Reaction catalysed:
- (S)-ureidoglycolate + NAD(+) = N-carbamoyl-2-oxoglycine + NADH + H(+)
Rhea reactions: (S)-ureidoglycolate + NAD(+) = N-carbamoyl-2-oxoglycine + NADH + H(+) (RHEA:15329)
Comments:
- Involved in catabolism of purines.
- The enzyme from the bacterium Escherichia coli is specific for NAD(+). cf. EC 1.1.1.154.
Pathways recorded on its proteins:
- Nitrogen metabolism; (S)-allantoin degradation; oxalurate from (S)-ureidoglycolate (2)

Swiss-Prot proteins (2 in 2 organisms):
- Escherichia coli (strain K12): allD (P77555)
- Escherichia coli O157:H7: allD (P58408)
